Kinetic measurements of one enzymatic reaction
Pyrococcus horikoshii: amino-acid racemase (EC 5.1.1.10), PH0138 (O57878). Source: First characterization of an archaeal amino acid racemase with broad substrate specificity from the hyperthermophile Pyrococcus horikoshii OT-3 (PMID 28343923).
  forward direction; cofactor Pyridoxal phosphate; rate law Michaelis-Menten; recombinant; 80 °C; concentration(L-Phenylalanine) 0.002 to 0.02 M, Vmax 0.0009983 ± 2.6e-05 mol s^-1 g^-1, Km(L-Phenylalanine) 0.00823 ± 0.000495 M, concentration(Pyridoxal phosphate) 4e-05 M, concentration(unknown compound) 0.01 mg/ml, kcat/Km(L-Phenylalanine) 1.1e+04 ± 388 M^-1 s^-1
  reverse direction; cofactor Pyridoxal phosphate; rate law Michaelis-Menten; recombinant; 80 °C; Vmax 0.0006067 ± 9.117e-06 mol s^-1 g^-1, Km(D-Phenylalanine) 0.00278 ± 0.00015 M, concentration(Pyridoxal phosphate) 4e-05 M, concentration(unknown compound) 0.01 mg/ml, kcat/Km(D-Phenylalanine) 1.99e+04 ± 1110 M^-1 s^-1, concentration(D-Phenylalanine) 0.002 to 0.02 M

Reaction: L-Phenylalanine <-> D-Phenylalanine (SABIO-RK)